TKT (Homo sapiens): relations recorded in PANTHER
Pathway Commons derived these pairs by rule from the database's reactions. Any PMIDs belong to those reactions, and may not test the pair.

TKT catalyses a step that follows the step catalysed by GPI [PMID 2241164, 8530082, 19064002]; RPIA [PMID 8419340, 14988808]; TALDO1 [PMID 8300619, 8419340, 9357955, 10869557, 11283793].
TKT catalyses a step that precedes the step catalysed by TALDO1 [PMID 8300619, 8419340, 9357955, 10869557, 11283793, 15877206 and 4 more].